# Selective sulphate transporters
Class: transporter

Members:
Sat-1: SLC26A1 (solute carrier family 26 member 1)
DTDST: SLC26A2 (solute carrier family 26 member 2)